Nuatigenin
KEGG compound C04715
Also called: (20S,22S,25S)-22,25-Epoxyfurost-5-ene-3beta,26-diol

## Properties
Formula: C27H42O4
Exact mass: 430.3083
Mol weight: 430.62

## Reactions
UDP-glucose + Nuatigenin <=> UDP + Nuatigenin 3beta-D-glucopyranoside (R04577, EC 2.4.1.192)

## Classification
Compounds with biological roles > Steroids > 27-Carbon atoms > Furostan derivatives
Lipids > ST  Sterol lipids > ST01 Sterols > ST0109 Furospirostanols and derivatives
Phytochemical compounds > Terpenoids > Steroids > Spirostan

## Cross-references
CAS: 6811-35-4
PubChem: 7287
ChEBI: 15574
LIPIDMAPS: LMST01090001
KNApSAcK: C00003581
J-GLOBAL: J14.285I
